10-trans-heptadecenoyl-CoA degradation (reductase-dependent, yeast)

Source: MetaCyc pathway diagram

Identifier: PWY-7338

Processes:
1. 2 H2O + 10-trans-heptadecenoyl-CoA + 2 O2 + 2 NAD+ + 2 coenzyme A => 2 NADH + 2 H+ + 6-trans-tridecenoyl-CoA + 2 acetyl-CoA + 2 hydrogen peroxide
2. 6-trans-tridecenoyl-CoA + O2 => 2-trans-6-trans-tridecadienoyl-CoA + hydrogen peroxide
   catalysed by: fatty-acyl coenzyme A oxidase [peroxisome]
3. 2-trans-6-trans-tridecadienoyl-CoA + H2O => (3R)-hydroxy, 6-trans-tridecenoyl-CoA
   catalysed by: peroxisomal multifunctional enzyme type 2
4. NAD+ + (3R)-hydroxy, 6-trans-tridecenoyl-CoA => 6-trans-3-oxo-tridecenoyl-CoA + H+ + NADH
   catalysed by: peroxisomal multifunctional enzyme type 2
5. 6-trans-3-oxo-tridecenoyl-CoA + coenzyme A => acetyl-CoA + 4-trans-undecenoyl-CoA
   catalysed by: 3-ketoacyl-CoA thiolase / 3-oxoacyl CoA thiolase
6. O2 + 4-trans-undecenoyl-CoA => 2-trans, 4-trans-undecadienoyl-CoA + hydrogen peroxide
   catalysed by: fatty-acyl coenzyme A oxidase [peroxisome]
7. H+ + NADPH + 2-trans, 4-trans-undecadienoyl-CoA => (3E)-undec-3-enoyl-CoA + NADP+
   catalysed by: 2,4-dienoyl-CoA reductase
8. (3E)-undec-3-enoyl-CoA => (3E)-undec-2-enoyl-CoA
   catalysed by: Δ3-Δ2 -enoyl-CoA isomerase
9. H2O + (3E)-undec-2-enoyl-CoA => (3R)-hydroxy-undecanoyl-CoA
   catalysed by: peroxisomal multifunctional enzyme type 2
10. H2O + NAD+ + O2 + coenzyme A + (3R)-hydroxy-undecanoyl-CoA => H+ + NADH + (3R)-hydroxy-nonanoyl-CoA + hydrogen peroxide + acetyl-CoA
11. (3R)-hydroxy-nonanoyl-CoA + H2O + coenzyme A + NAD+ + O2 => hydrogen peroxide + NADH + H+ + 3-hydroxy-heptanoyl-CoA + acetyl-CoA
12. 3-hydroxy-heptanoyl-CoA + NAD+ + O2 + coenzyme A + H2O => acetyl-CoA + H+ + NADH + 3-hydroxypentanoyl-CoA + hydrogen peroxide
